Possible Homo sapiens genes, matched automatically to the figure's text: KCNJ11, UTS2, CALR, CUX1

Caption: Intrachromosomal assay system to monitor SSA and BIR. (A) Schematic representation of the strains used. An HO cut site is present within the leu2 gene on chromosome III. Homology with only the right end of the break—the U2 end—is inserted centromere-distal to the cut site in direct orientation at the indicated distances. The endogenous HOcs at MAT, HML, and HMR loci has been deleted. Vertical bars represent the positions of the Asp718 restriction sites when the donor U2 is placed 25 kb away from the HOcs. (B) These strains can repair the break either by SSA, where the two U2 sequences anneal with each other, the noncomplementary tails are clipped off, and the gaps are filled in by new DNA synthesis; or by BIR, where the cut U2 strand-invades the donor U2 and a recombination-dependent replication fork is established to copy all the distal sequences. Repair by either mode gives rise to the same deletion product.
Paper: A recombination execution checkpoint regulates the choice of homologous recombination pathway during DNA double-strand break repair. Suvi Jain, et al. Genes Dev. 2009 Feb 1;23(3):291-303. PMC2648549, Figure 1
Pathway figure: Intrachromosomal assay system to monitor SSA and BIR
